Organism: Rattus norvegicus
Source: CORUM
Cell line: brain
Purification: far western blotting
Reference: PMID 15975093

Subunits (4):
- Syt1 (synaptotagmin 1): Synaptotagmin-1
- Snap25 (synaptosome associated protein 25): Synaptosomal-associated protein 25
- Stx4 (syntaxin 4): Syntaxin-4
- Vamp2 (vesicle-associated membrane protein 2): Vesicle-associated membrane protein 2

Complex: SNARE complex (Stx4, Snap25, Vamp2, Syt1)
SNARE (N-ethylmaleimide-sensitive factor attachment protein receptor) complexes are responsible for membrane fusion in the secretory pathway.
Functions: vesicle fusion; synaptic vesicle transport; synaptic vesicle exocytosis
